The (Enterobacterial Phage T7) Portal Protein 10 (PPP10) Family (TC 1.W.10)
============================================================

Transporter Classification Database family. Class 1: Channels/Pores; subclass 1.W: . Superfamily: Phage Portal Protein (PPP) Superfamily.

The (Enterobacterial Phage T7) Portal Protein 10 (PPP10) Family The phage T7 portal protein has been structurually ellucidated at 8 Å resolution by cryo EM (Protein Databank acc # 6QWP_A; Agirrezabala et al. 2005). This protein forms the portal vertex of the capsid which plays critical roles in head assembly, genome packaging, neck/tail attachment, and genome ejection into the host bacterium. The portal protein multimerizes as a single ring-shaped homododecamer arranged around a central channel. The T7 connector is that of a 12-folded toroidal homopolymer with a channel that runs along the longitudinal axis of the particle. The structure of the T7 connector reveals many structural similarities with the connectors from other bacteriophages. Docking of the atomic structure of the varphi29 connector into the three-dimensional reconstruction of T7 connector reveals that the narrow, distal region of the two oligomers are almost identical. This region of the varphi29 connector is involved in DNA translocation, and is composed of an alpha-beta-alpha-beta-beta-alpha motif. A search for alpha-helices in the same region of the T7 three-dimensional map located three alpha-helices in approximately the same position as those of the varphi29 connector. A comparison of the predicted secondary structure of several bacteriophage connectors, including among others T7, varphi29, P22 and SPP1, reveals that, despite the lack of sequence homology, they seem to contain the same alpha-beta-alpha-beta-beta-alpha motif as that present in the varphi29 connector. These results suggest a common architecture related to a basic component of the DNA translocating machinery for several viruses (Agirrezabala et al. 2005).